NIBAN2
Type: protein
Organism: Homo sapiens
Identifier: Q96TA1
Protein name: Protein Niban 2

Curated causal relations that act on it:
1. EGFR (Epidermal growth factor receptor) up-regulates the activity of NIBAN2 by phosphorylation at Tyr593 (PIDWGEEySNSGGGG).
  Evidence (PMID 26721396; Homo sapiens, U-251MG cell): We demonstrate here that activated EGFR phosphorylates the Y593 residue of the protein known as family with sequence similarity 129, member B (FAM129B), which is overexpressed in many types of human cancer. FAM129B phosphorylation increased the interaction between FAM129B and Ras, resulting in reduced binding of p120-RasGAP to Ras.
2. BRAF (Serine/threonine-protein kinase B-raf) down-regulates the activity of NIBAN2 by phosphorylation.
  Evidence (PMID 33684228; Homo sapiens): Overall, this indicates that BRAF-dependent phosphorylation of FAM129B controls its cellular localization and thus its ability to bind to KEAP1 to block NRF2 degradation.